Contribution of the dihydropyrimidinase-like proteins family in synaptic physiology and in neurodevelopmental disorders
Contribution of the dihydropyrimidinase-like proteins family in synaptic physiology and in neurodevelopmental disorders. Florence Desprez, et al. Front Neurosci. 2023;17:1154446. PMC10153444, F2

Regulation of dendritic spine maturation in cortical neurons by DPYSL proteins through Sema3A-cdk5 signaling pathway. We propose a model involving the Sema3A-DPYSL pathway in the formation and maturation of dendritic spines. Fyn phosphorylates semaphorin receptor (Plexin A2) and facilitates PlexinA2 interaction to Sema3A. Fyn also promotes the phosphorylation of kinases like cyclin dependent kinase-5 (Cdk5) which in turn phosphorylates DPYSL proteins. We suggest that DPYSL proteins will thus play a role in the genesis and maturation of dendritic spines. AS an example, DPYSL1 can regulate spine development through Sema3A–Cdk5 signaling. Sema3A binds a receptor complex of the transmembrane proteins Neuropilin-1 (NP-1) and Plexin A1 (Plex-A1). After interacting with plexin A1, Fyn stimulates kinase activity of Cdk5 via Tyr15 phosphorylation of Tyr15. Cdk5 Tyr15 phosphorylation will then phosphorylates DPYSL1 tetramer at Thr509 and Ser522 locations. Sema3A through phosphorylation of DPYSL1 by Cdk5 will increase the density of PSD-95 and synapsin I clusters at dendrites and thus, promote formation of mature spines in cultured cortical primary neurons.

Possible Homo sapiens genes, matched automatically to the figure's text: SEMA3A, FYN, CDK5
